Kinase: SRPK2 (SRSF protein kinase 2)
Organism: Homo sapiens
Source: PhosphoSitePlus kinase-substrate dataset
Notation: residue and position, then seven residues on each side, with modifiable residues in lower case

Substrates (4):
- ACIN1 (apoptotic chromatin condensation inducer 1): S1180 GPRsRsRsRDRRRKE in RSB_motif (in vivo and in vitro)
- LGMN (legumain): S226 CYYDEkRsTYLGDWY in Peptidase_C13 (in vivo and in vitro)
- MAPT (microtubule associated protein tau): S214 GGKERPGsKEEVDED (in vivo and in vitro)
- SRPK2 (SRSF protein kinase 2): S494 HDRSRtVsAsstGDL (in vitro)
